Organism: Escherichia coli K-12

Components:
1. cydC (Glutathione/L-cysteine transport system ATP-binding/permease protein CydC, UniProt P23886)
2. cydD (Glutathione/L-cysteine transport system ATP-binding/permease protein CydD, UniProt P29018)

Ligands: Thiols (CHEBI:29917); Glutathione (CHEBI:16856); Cysteine (CHEBI:15356)
EC: 3.6.3
Evidence: biological system reconstruction evidence based on inference from background scientific knowledge used in manual assertion (ECO:0005547)
References: PMID 18634750, PMID 31279084, PMID 26517902

Complex: Glutathione/cysteine ABC exporter complex
Complex Portal accession: CPX-4601
Also called: CydDC complex

Eukaryotic-type ATP-binding cassette transporter which exports low molecular weight thiols (CHEBI:29917), glutathione (CHEBI:16856) and cysteine (CHEBI:15356) to the periplasm, thus playing redox balancing role in the periplasm. Required for the correct assembly of cytochrome bd (CPX-268)-type quinol oxidases, haem ligation during the assembly of c-type cytochromes and the disulfide folding of periplasmic and secreted protein. Structural modelling has identified a potential haem-binding site on the periplasmic surface of the complex which may be important in redox sensing and tolerance to nitric oxide.

Properties: ATP-binding cassette (ABC) transporters are integral membrane proteins that actively transport molecules across the lipid membrane against a concentration gradient, using the energy derived from the hydrolysis of ATP. Transmembrane-domain (TMD) containing proteins form the transport channel and consist of several membrane-spanning alpha-helices. Nucleotide binding domain (NBD) proteins bind and hydrolyse ATP inducing conformational changes in these proteins. EK-type ABC transporters are generally exporters, moving substances from the cytoplasm out of the cell and in some cases evolutionary modifications have led to gene fusion between the separate TMD and NBD component genes.

Gene Ontology: ABC-type transmembrane transporter activity (GO:0140359); ATPase-coupled transmembrane transporter activity (GO:0042626); cell redox homeostasis (GO:0045454); glutathione transmembrane transport (GO:0034775); cysteine export across plasma membrane (GO:0033228); ATP-binding cassette (ABC) transporter complex (GO:0043190)